MNXR204014: reaction in the MetaNetX namespace

Reaction: 4-Hydroxyvoriconazole Glucuronide (MNXM1560289) [side 1] + H(+) (MNXM1) [side 1] + ADP (MNXM40333) [side 1] + phosphate (MNXM9) [side 1] = 4-Hydroxyvoriconazole Glucuronide (MNXM1560289) [side 2] + ATP (MNXM3) [side 1] + H2O (WATER) [side 1]
Mass and charge balanced. Transport between compartments.

The same reaction in each source database:
- VMH 4OH_VCZ_GLCabc: Water [cytosol] + ATP [cytosol] + 4-Hydroxyvoriconazole Glucuronide [extracellular] => h [cytosol] + ADP [cytosol] + hydrogenphosphate [cytosol] + 4-Hydroxyvoriconazole Glucuronide [cytosol]
